Organism: Homo sapiens
Modification: phosphorylation

Substrates and sites (the sources may list a subunit or partner of the modifying enzyme):
CDK1: Thr14 [HPRD, KEA, PhosphoSite, REACH, RLIMS-P, Reactome, SIGNOR, Sparser, dbPTM, phosphoELM; PMID 18452278, 18669648, 18691976, 19413330, 19415658, 19651622, 19901323, 20068230, 20068231, 9001210, 9268380, 12912980, 10209160, 11202906, 11730318, 11807090, 12049736, 14972559, 15843380, 20362450, 20419782, 20798132, 22494620, 23166842, 23410205, 23494566, 24536047, 24630986, 24651440, 24906315, 25435947, 25609063, 25849598, 26131711, 26899266, 28539822, 28723571, 29071385, 29168755, 30482772, 30871385, 32440210, 32508972, 33363163, 33805672, 9552418, 16083285, 17192257, 17487921, 19369195, 19690332, 20360007, 7569953]; Tyr15 [HPRD, KEA, PhosphoSite, REACH, SIGNOR, Sparser, dbPTM, phosphoELM; PMID 16497976, 17016520, 18452278, 18669648, 18691976, 19413330, 19415658, 19651622, 19901323, 20058876, 20068231, 8084605, 10564259, 12186947, 15592455, 15964826, 16083285, 7743995, 8428596, 9001210, 9268380, 96108162, 11202906, 11730318, 11807090, 14972559, 15843380, 17480229, 20362450, 20419782, 20798132, 22494620, 23410205, 23494566, 24381593, 24536047, 24630986, 24651440, 24906315, 25174607, 25344910, 25435947, 25609063, 25849598, 26899266, 28539822, 28723571, 29071385, 29168755, 30344937, 30482772, 30754676, 30871385, 31979075, 32440210, 32508972, 33363163, 33805672, 9552418, 15951569, 17192257, 17487921, 18083107, 19369195, 19534553, 19690332, 19917613, 20360007, 7569953]

Enzyme: PKMYT1
Protein name: Membrane-associated tyrosine- and threonine-specific cdc2-inhibitory kinase